PK 11195
Rattus norvegicus, Comparative Toxicogenomics Database, MeSH C037850

PK 11195 results in decreased expression of protein:
- Bad (PMID 11266385)

PK 11195 results in decreased phosphorylation of protein:
- Bad (PMID 11266385)

PK 11195 results in decreased expression of:
- Bcl2 (PMID 11266385)

PK 11195 binds to protein:
- Tspo (PMID 16495062)

Interactions in context:
- 9,10-Dimethyl-1,2-benzanthracene inhibits the reaction [PK 11195 binds to TSPO protein] (PMID 21037200)
- TSPO protein affects the susceptibility to PK 11195 (PMID 11266385)
